UDP-N-acetyl-alpha-D-glucosamine biosynthesis in Bordetella parapertussis (strain 12822 / ATCC BAA-587 / NCTC 13253)

Class: Nucleotide-sugar biosynthesis

Sub-pathway: N-acetyl-alpha-D-glucosamine 1-phosphate from alpha-D-glucosamine 6-phosphate (route II)
Step 2 of 2: Bifunctional protein GlmU, gene glmU (BPP4229), UniProt Q7W321, EC 2.7.7.23, 2.3.1.157
  alpha-D-glucosamine 1-phosphate + acetyl-CoA = N-acetyl-alpha-D-glucosamine 1-phosphate + CoA + H(+) [RHEA:13725]
  N-acetyl-alpha-D-glucosamine 1-phosphate + UTP + H(+) = UDP-N-acetyl-alpha-D-glucosamine + diphosphate [RHEA:13509]
  Cofactors: Mg(2+)
  Location: Cytoplasm
  Evidence for the pathway: by sequence model

Sub-pathway: UDP-N-acetyl-alpha-D-glucosamine from N-acetyl-alpha-D-glucosamine 1-phosphate
Step 1 of 1: Bifunctional protein GlmU, gene glmU (BPP4229), UniProt Q7W321, EC 2.7.7.23, 2.3.1.157
  alpha-D-glucosamine 1-phosphate + acetyl-CoA = N-acetyl-alpha-D-glucosamine 1-phosphate + CoA + H(+) [RHEA:13725]
  N-acetyl-alpha-D-glucosamine 1-phosphate + UTP + H(+) = UDP-N-acetyl-alpha-D-glucosamine + diphosphate [RHEA:13509]
  Cofactors: Mg(2+)
  Location: Cytoplasm
  Function: Catalyzes the last two sequential reactions in the de novo biosynthetic pathway for UDP-N-acetylglucosamine (UDP-GlcNAc). The C-terminal domain catalyzes the transfer of acetyl group from acetyl coenzyme A to glucosamine-1-phosphate (GlcN-1-P) to produce N-acetylglucosamine-1-phosphate (GlcNAc-1-P), which is converted into UDP-GlcNAc by the transfer of uridine 5-monophosphate (from uridine 5-triphosphate), a reaction catalyzed by the N-terminal domain.
  Evidence for the pathway: by sequence model
